Organism: Dengue virus 4 Singapore/8976/1995
EC: 3.4.21.91, 3.6.1.15, 3.6.4.13, 2.1.1.56, 2.1.1.57, 2.7.7.48
Specific function: Plays a role in virus budding by binding to the cell membrane and gathering the viral RNA into a nucleocapsid that forms the core of a mature virus particle. During virus entry, may induce genome penetration into the host cytoplasm after hemifusion induced by the surface proteins. Can migrate to the cell nucleus where it modulates host functions. Overcomes the anti-viral effects of host EXOC1 by sequestering and degrading the latter through the proteasome degradation pathway.Inhibits RNA silencing by interfering with host Dicer.Prevents premature fusion activity of envelope proteins in trans-Golgi by binding to envelope protein E at pH6.0. After virion release in extracellular space, gets dissociated from E dimers.Acts as a chaperone for envelope protein E during intracellular virion assembly by masking and inactivating envelope protein E fusion peptide. prM is the only viral peptide matured by host furin in the trans-Golgi network probably to avoid catastrophic activation of the viral fusion activity in acidic Golgi compartment prior to virion release. prM-E cleavage is inefficient, and many virions are only partially matured. These uncleaved prM would play a role in immune evasion.May play a role in virus budding. Exerts cytotoxic effects by activating a mitochondrial apoptotic pathway through M ectodomain. May display a viroporin activity.Binds to host cell surface receptor and mediates fusion between viral and cellular membranes. Envelope protein is synthesized in the endoplasmic reticulum in the form of heterodimer with protein prM. They play a role in virion budding in the ER, and the newly formed immature particle is covered with 60 spikes composed of heterodimer between precursor prM and envelope protein E. The virion is transported to the Golgi apparatus where the low pH causes dissociation of PrM-E heterodimers and formation of E homodimers. prM-E cleavage is inefficient, and many virions are only partially matured. These uncleaved prM would play a role in immune evasion.Involved in immune evasion, pathogenesis and viral replication. Once cleaved off the polyprotein, is targeted to three destinations: the viral replication cycle, the plasma membrane and the extracellular compartment. Essential for viral replication. Required for formation of the replication complex and recruitment of other non-structural proteins to the ER-derived membrane structures. Excreted as a hexameric lipoparticle that plays a role against host immune response. Antagonizing the complement function. Binds to the host macrophages and dendritic cells. Inhibits signal transduction originating from Toll-like receptor 3 (TLR3).Disrupts the host endothelial glycocalyx layer of host pulmonary microvascular endothelial cells, inducing degradation of sialic acid and shedding of heparan sulfate proteoglycans. NS1 induces expression of sialidases, heparanase, and activates cathepsin L, which activates heparanase via enzymatic cleavage. These effects are probably linked to the endothelial hyperpermeability observed in severe dengue disease.Component of the viral RNA replication complex that functions in virion assembly and antagonizes the host immune response.Required cofactor for the serine protease function of NS3. May have membrane-destabilizing activity and form viroporins (By similarity).Displays three enzymatic activities: serine protease, NTPase and RNA helicase. NS3 serine protease, in association with NS2B, performs its autocleavage and cleaves the polyprotein at dibasic sites in the cytoplasm: C-prM, NS2A-NS2B, NS2B-NS3, NS3-NS4A, NS4A-2K and NS4B-NS5. NS3 RNA helicase binds RNA and unwinds dsRNA in the 3' to 5' direction.Regulates the ATPase activity of the NS3 helicase activity. NS4A allows NS3 helicase to conserve energy during unwinding. Plays a role in the inhibition of the host innate immune response. Interacts with host MAVS and thereby prevents the interaction between DDX58 and MAVS. In turn, IFN-beta production is impaired. Interacts with host AUP1 which mediates induction of lipophagy in host cells and facilitates production of virus progeny particles (By similarity).Functions as a signal peptide for NS4B and is required for the interferon antagonism activity of the latter.Induces the formation of ER-derived membrane vesicles where the viral replication takes place. Inhibits interferon (IFN)-induced host STAT1 phosphorylation and nuclear translocation, thereby preventing the establishment of cellular antiviral state by blocking the IFN-alpha/beta pathway.Replicates the viral (+) and (-) RNA genome, and performs the capping of genomes in the cytoplasm. NS5 methylates viral RNA cap at guanine N-7 and ribose 2'-O positions. Besides its role in RNA genome replication, also prevents the establishment of cellular antiviral state by blocking the interferon-alpha/beta (IFN-alpha/beta) signaling pathway. Inhibits host TYK2 and STAT2 phosphorylation, thereby preventing activation of JAK-STAT signaling pathway (By similarity). May reduce immune responses by preventing the recruitment of the host PAF1 complex to interferon-responsive genes (By similarity).
Domains: FtsJ (PF01728), Flavi_DEAD (PF07652), Flavi_capsid (PF01003), Flavi_glycop_C (PF02832), Flavi_glycoprot (PF00869), Flavi_M (PF01004), Flavi_NS1 (PF00948), Flavi_NS2A (PF01005), Flavi_NS2B (PF01002), Flavi_NS4A (PF01350), Flavi_NS4B (PF01349), Flavi_NS5 (PF00972), Flavi_propep (PF01570), Peptidase_S7 (PF00949)

## Gene Ontology
Biological process: suppression by virus of host MAVS activity; fusion of virus membrane with host endosome membrane; viral RNA genome replication; clathrin-dependent endocytosis of virus by host cell; induction by virus of host autophagy; pore formation by virus in membrane of host cell; suppression by virus of host STAT2 activity; suppression by virus of host TYK2 activity; virion attachment to host cell; protein oligomerization; suppression by virus of host type I interferon-mediated signaling pathway
Cellular component: integral to membrane of host cell; host cell nucleus; integral to membrane; host cell endoplasmic reticulum membrane; virion membrane; viral capsid; host cell mitochondrion; viral envelope; host cell perinuclear region of cytoplasm; extracellular region
Molecular function: serine-type endopeptidase activity; ion channel activity; RNA-directed RNA polymerase activity; structural molecule activity; mRNA (nucleoside-2'-O-)-methyltransferase activity; mRNA (guanine-N7-)-methyltransferase activity; protein dimerization activity; nucleoside-triphosphatase activity; double-stranded RNA binding; RNA helicase activity; ATP binding; metal ion binding

Protein: Genome polyprotein (UniProt Q5UCB8, HMDBP14415)